The Putative Acholeplasma Phage L2 Holin (L2 Holin) Family (TC 1.E.59)

Transporter Classification Database family. Class 1: Channels/Pores; subclass 1.E: Holins.

No publication currently describes this protein (TC# 1.E.59.1.1) or its homologues, but this protein came up in BLAST searches when members of viroporin families 1.A.95 and 1.A.100 were used as query sequences, although with poor scores. Therefore this is of particluar interest as these proteins could represent a link between prokaryotic holins and eukaryotic virus viroporins.